lipid II isoglutaminyl synthase (glutamine-hydrolyzing)
Rhea reaction RHEA:57928

Enzyme classification: EC 6.3.5.13, lipid II isoglutaminyl synthase (glutamine-hydrolyzing)
Equation: beta-D-GlcNAc-(1->4)-Mur2Ac(oyl-L-Ala-gamma-D-Glu-L-Lys-D-Ala-D-Ala)-di-trans,octa-cis-undecaprenyl diphosphate + L-glutamine + ATP + H2O = beta-D-GlcNAc-(1->4)-Mur2Ac(oyl-L-Ala-D-isoglutaminyl-L-Lys-D-Ala-D-Ala)-di-trans,octa-cis-undecaprenyl diphosphate + L-glutamate + ADP + phosphate + H(+)
Left side:
- beta-D-GlcNAc-(1->4)-Mur2Ac(oyl-L-Ala-gamma-D-Glu-L-Lys-D-Ala-D-Ala)-di-trans,octa-cis-undecaprenyl diphosphate [lipid II(3−)]: CHEBI:60033; formula C94H153N8O26P2, charge -3; SMILES CC(=O)N[C@H]1[C@H](O[C@H]2[C@H](O[C@H](C)C(=O)N[C@@H](C)C(=O)N[C@H](CCC(=O)N[C@@H](CCCC[NH3+])C(=O)N[C@H](C)C(=O)N[C@H](C)C(=O)[O-])C(=O)[O-])[C@@H](NC(C)=O)[C@@H](OP(=O)([O-])OP(=O)([O-])OC/C=C(/C)CC/C=C(/C)CC/C=C(/C)CC/C=C(/C)CC/C=C(/C)CC/C=C(/C)CC/C=C(/C)CC/C=C(/C)CC/C=C(\C)CC/C=C(\C)CCC=C(C)C)O[C@@H]2CO)O[C@H](CO)[C@@H](O)[C@@H]1O
- L-glutamine [L-glutamine zwitterion]: CHEBI:58359; formula C5H10N2O3, charge 0; SMILES NC(=O)CC[C@H]([NH3+])C(=O)[O-]
- ATP [ATP(4−)]: CHEBI:30616; formula C10H12N5O13P3, charge -4; SMILES Nc1ncnc2c1ncn2[C@@H]1O[C@H](COP(=O)([O-])OP(=O)([O-])OP(=O)([O-])[O-])[C@@H](O)[C@H]1O
- H2O [water]: CHEBI:15377; formula H2O, charge 0; SMILES O
Right side:
- beta-D-GlcNAc-(1->4)-Mur2Ac(oyl-L-Ala-D-isoglutaminyl-L-Lys-D-Ala-D-Ala)-di-trans,octa-cis-undecaprenyl diphosphate [undecaprenyldiphospho-N-acetyl-(N-acetylglucosaminyl)muramoyl-L-alanyl-D-isoglutaminyl-L-lysyl-D-alanyl-D-alanine(2−)]: CHEBI:62233; formula C94H155N9O25P2, charge -2; SMILES CC(=O)N[C@H]1[C@H](O[C@H]2[C@H](O[C@H](C)C(=O)N[C@@H](C)C(=O)N[C@H](CCC(=O)N[C@@H](CCCC[NH3+])C(=O)N[C@H](C)C(=O)N[C@H](C)C(=O)[O-])C(N)=O)[C@@H](NC(C)=O)[C@@H](OP(=O)([O-])OP(=O)([O-])OC/C=C(/C)CC/C=C(/C)CC/C=C(/C)CC/C=C(/C)CC/C=C(/C)CC/C=C(/C)CC/C=C(/C)CC/C=C(/C)CC/C=C(\C)CC/C=C(\C)CCC=C(C)C)O[C@@H]2CO)O[C@H](CO)[C@@H](O)[C@@H]1O
- L-glutamate [L-glutamate(1−)]: CHEBI:29985; formula C5H8NO4, charge -1; SMILES [NH3+][C@@H](CCC(=O)[O-])C(=O)[O-]
- ADP [ADP(3−)]: CHEBI:456216; formula C10H12N5O10P2, charge -3; SMILES Nc1ncnc2c1ncn2[C@@H]1O[C@H](COP(=O)([O-])OP(=O)([O-])[O-])[C@@H](O)[C@H]1O
- phosphate [hydrogenphosphate]: CHEBI:43474; formula HO4P, charge -2; SMILES O=P([O-])([O-])O
- H(+) [hydron]: CHEBI:15378; formula H, charge 1; SMILES [H+]
Reaction SMILES (left to right): CC(=O)N[C@H]1[C@H](O[C@H]2[C@H](O[C@H](C)C(=O)N[C@@H](C)C(=O)N[C@H](CCC(=O)N[C@@H](CCCC[NH3+])C(=O)N[C@H](C)C(=O)N[C@H](C)C(=O)[O-])C(=O)[O-])[C@@H](NC(C)=O)[C@@H](OP(=O)([O-])OP(=O)([O-])OC/C=C(/C)CC/C=C(/C)CC/C=C(/C)CC/C=C(/C)CC/C=C(/C)CC/C=C(/C)CC/C=C(/C)CC/C=C(/C)CC/C=C(\C)CC/C=C(\C)CCC=C(C)C)O[C@@H]2CO)O[C@H](CO)[C@@H](O)[C@@H]1O.NC(=O)CC[C@H]([NH3+])C(=O)[O-].NC1=NC=NC2=C1N=CN2[C@@H]1O[C@H](COP(=O)([O-])OP(=O)([O-])OP(=O)([O-])[O-])[C@@H](O)[C@H]1O.[H]O[H]>>CC(=O)N[C@H]1[C@H](O[C@H]2[C@H](O[C@H](C)C(=O)N[C@@H](C)C(=O)N[C@H](CCC(=O)N[C@@H](CCCC[NH3+])C(=O)N[C@H](C)C(=O)N[C@H](C)C(=O)[O-])C(N)=O)[C@@H](NC(C)=O)[C@@H](OP(=O)([O-])OP(=O)([O-])OC/C=C(/C)CC/C=C(/C)CC/C=C(/C)CC/C=C(/C)CC/C=C(/C)CC/C=C(/C)CC/C=C(/C)CC/C=C(/C)CC/C=C(\C)CC/C=C(\C)CCC=C(C)C)O[C@@H]2CO)O[C@H](CO)[C@@H](O)[C@@H]1O.[NH3+][C@@H](CCC(=O)[O-])C(=O)[O-].NC1=NC=NC2=C1N=CN2[C@@H]1O[C@H](COP(=O)([O-])OP(=O)([O-])[O-])[C@@H](O)[C@H]1O.O=P([O-])([O-])O.[H+]
Status: approved, chemically balanced.
Gene Ontology function: GO:0140282 carbon-nitrogen ligase activity on lipid II
Cross-references: MetaCyc RXN-20088
Comment: Multi-step reaction: RHEA:15889 + RHEA:59488 + RHEA:57932

Enzymes curated in Swiss-Prot (6 proteins, 3 organisms):
- Staphylococcus aureus (strain N315): gatD, Lipid II isoglutaminyl synthase (glutamine-hydrolyzing) subunit GatD (A0A0H3JN63; experimental; PMID:22291598, PMID:30154570); murT, Lipid II isoglutaminyl synthase (glutamine-hydrolyzing) subunit MurT (A0A0H3JUU7; experimental; PMID:22291598, PMID:30154570)
- Streptococcus pneumoniae (strain ATCC BAA-255 / R6): gatD, Lipid II isoglutaminyl synthase (glutamine-hydrolyzing) subunit GatD (Q8DNZ8; experimental; PMID:24044435, PMID:30093673); murT, Lipid II isoglutaminyl synthase (glutamine-hydrolyzing) subunit MurT (Q8DNZ9; experimental; PMID:24044435, PMID:30093673)
- Staphylococcus aureus (strain COL): gatD, Lipid II isoglutaminyl synthase (glutamine-hydrolyzing) subunit GatD (A0A0H2WZ38; by similarity); murT, Lipid II isoglutaminyl synthase (glutamine-hydrolyzing) subunit MurT (A0A0H2WZQ7; by similarity)

Literature: PMID:22291598, PMID:30154570, PMID:30093673
